Candidate Homo sapiens genes, from OCR of the figure and alias matching: CD4, IL21, BCR

Caption: Following antigen exposure and interaction with IL-4-producing CD4 helper T cells at the follicular border, B cells proliferate, isotype switch to IgG1 or IgE, and follow one of 2 fates: 1). Upregulate Blimp-1, migrate out of the follicle and become short-lived plasma cells; or 2). Upregulate Bcl-6, and migrate into the GC. IgE+ GC B cells appear to be rapidly shunted into the short-lived plasma cell pathway before affinity maturation can occur. In contrast, IgG1+ GC B cells undergo CD4+ T cell-dependent affinity-maturation and some exit the GC as long-lived plasma cells or memory B cells. Upon a second encounter with antigen, the GC-derived high-affinity IgG1+ memory cells form a rapid short-lived plasma cell response, where some of the cells undergo isotype switching from IgG1 to IgE.
Paper: Heterogeneity in the differentiation and function of memory B cells. Justin J. Taylor, et al. Trends Immunol. ;33(12):590-597. PMC3505266, F3
Pathway figure: Heterogeneity in the differentiation and function of memory B cells
